A KEGG organism pathway
Organism: Homo sapiens (human) (Eukaryotes > Animals > Mammals > Primates)

Interactions and regulation
Cholic acid/Chenodeoxycholate/Taurocholate binds NR1H4.
NR1H4 binds RXRA.
NR1H4 induces expression of NR0B2, ABCB11 and ABCC2.
NR0B2 represses expression of CYP7A1, SLCO1B1/SLCO1B3/SLCO1A2 and SLC10A1.
NR1H4 induces expression of ABCB4 and the complex of SLC51A + SLC51B.
SCT activates SCTR.
SCTR activates GNAS.
GNAS activates ADCY1 group (ADCY1, ADCY2, ADCY3, ADCY5, ADCY6, ADCY7, ADCY8, ADCY9, ADCY4).
ADCY1 group activates 3',5'-Cyclic AMP.
3',5'-Cyclic AMP activates PRKACA/PRKACB/PRKACG.
PRKACA/PRKACB/PRKACG activates CFTR.

Genes
ABCC4 (10257): ATP binding cassette subfamily C member 4 (PEL blood group) [K05673]
SLCO1B1 (10599): solute carrier organic anion transporter family member 1B1 [K05043]
ADCY1 (107): adenylate cyclase 1 [K08041; EC 4.6.1.1]
UGT2B11 (10720): UDP glucuronosyltransferase family 2 member B11 [K00699; EC 2.4.1.17]
ADCY2 (108): adenylate cyclase 2 [K08042; EC 4.6.1.1]
CFTR (1080): CF transmembrane conductance regulator [K05031; EC 5.6.1.6]
SLC22A7 (10864): solute carrier family 22 member 7 [K08204]
ADCY3 (109): adenylate cyclase 3 [K08043; EC 4.6.1.1]
UGT2A1 (10941): UDP glucuronosyltransferase family 2 member A1 complex locus [K00699; EC 2.4.1.17]
SLC27A5 (10998): solute carrier family 27 member 5 [K08748; EC 6.2.1.7]
ADCY5 (111): adenylate cyclase 5 [K08045; EC 4.6.1.1]
ADCY6 (112): adenylate cyclase 6 [K08046; EC 4.6.1.1]
ADCY7 (113): adenylate cyclase 7 [K08047; EC 4.6.1.1]
ADCY8 (114): adenylate cyclase 8 [K08048; EC 4.6.1.1]
ADCY9 (115): adenylate cyclase 9 [K08049; EC 4.6.1.1]
SLCO1B3-SLCO1B7 (115072896): SLCO1B3-SLCO1B7 readthrough [K05043]
SLC51B (123264): SLC51 subunit beta [K14361]
ABCC2 (1244): ATP binding cassette subfamily C member 2 [K05666]
CYP3A4 (1576): cytochrome P450 family 3 subfamily A member 4 [K17689; EC 1.14.13.32, 1.14.14.55, 1.14.14.56, 1.14.14.57, 1.14.14.73, 1.14.14.-]
CYP7A1 (1581): cytochrome P450 family 7 subfamily A member 1 [K00489; EC 1.14.14.23]
ADCY4 (196883): adenylate cyclase 4 [K08044; EC 4.6.1.1]
SLC51A (200931): solute carrier family 51 member A [K14360]
EPHX1 (2052): epoxide hydrolase 1 [K01253; EC 3.3.2.9]
ATP1B4 (23439): ATPase Na+/K+ transporting family member beta 4 [K01540]
GNAS (2778): GNAS complex locus [K04632]
SLCO1B3 (28234): solute carrier organic anion transporter family member 1B3 [K05043]
HMGCR (3156): 3-hydroxy-3-methylglutaryl-CoA reductase [K00021; EC 1.1.1.34]
AQP8 (343): aquaporin 8 [K09869]
AQP1 (358): aquaporin 1 (Colton blood group) [K09864]
AQP4 (361): aquaporin 4 [K09866]
AQP9 (366): aquaporin 9 [K09877]
KCNN2 (3781): potassium calcium-activated channel subfamily N member 2 [K04943]
LDLR (3949): low density lipoprotein receptor [K12473]
ATP1A1 (476): ATPase Na+/K+ transporting subunit alpha 1 [K01539; EC 7.2.2.13]
ATP1A2 (477): ATPase Na+/K+ transporting subunit alpha 2 [K01539; EC 7.2.2.13]
ATP1A3 (478): ATPase Na+/K+ transporting subunit alpha 3 [K01539; EC 7.2.2.13]
ATP1A4 (480): ATPase Na+/K+ transporting subunit alpha 4 [K01539; EC 7.2.2.13]
ATP1B1 (481): ATPase Na+/K+ transporting subunit beta 1 [K01540]
ATP1B2 (482): ATPase Na+/K+ transporting subunit beta 2 [K01540]
ATP1B3 (483): ATPase Na+/K+ transporting subunit beta 3 [K01540]
FXYD2 (486): FXYD domain containing ion transport regulator 2 [K01538]
ABCB1 (5243): ATP binding cassette subfamily B member 1 [K05658; EC 7.6.2.2]
ABCB4 (5244): ATP binding cassette subfamily B member 4 [K05659; EC 7.6.2.2]
UGT2B28 (54490): UDP glucuronosyltransferase family 2 member B28 [K00699; EC 2.4.1.17]
UGT1A10 (54575): UDP glucuronosyltransferase family 1 member A10 [K00699; EC 2.4.1.17]
UGT1A8 (54576): UDP glucuronosyltransferase family 1 member A8 [K00699; EC 2.4.1.17]
UGT1A7 (54577): UDP glucuronosyltransferase family 1 member A7 [K00699; EC 2.4.1.17]
UGT1A6 (54578): UDP glucuronosyltransferase family 1 member A6 [K00699; EC 2.4.1.17]
UGT1A5 (54579): UDP glucuronosyltransferase family 1 member A5 [K00699; EC 2.4.1.17]
UGT1A9 (54600): UDP glucuronosyltransferase family 1 member A9 [K00699; EC 2.4.1.17]
UGT1A4 (54657): UDP glucuronosyltransferase family 1 member A4 [K00699; EC 2.4.1.17]
UGT1A1 (54658): UDP glucuronosyltransferase family 1 member A1 [K00699; EC 2.4.1.17]
UGT1A3 (54659): UDP glucuronosyltransferase family 1 member A3 [K00699; EC 2.4.1.17]
PRKACA (5566): protein kinase cAMP-activated catalytic subunit alpha [K04345; EC 2.7.11.11]
PRKACB (5567): protein kinase cAMP-activated catalytic subunit beta [K04345; EC 2.7.11.11]
PRKACG (5568): protein kinase cAMP-activated catalytic subunit gamma [K04345; EC 2.7.11.11]
BAAT (570): bile acid-CoA:amino acid N-acyltransferase [K00659; EC 2.3.1.65, 3.1.2.27, 3.1.2.2]
UGT2A2 (574537): UDP glucuronosyltransferase family 2 member A2 [K00699; EC 2.4.1.17]
NCEH1 (57552): neutral cholesterol ester hydrolase 1 [K14349; EC 3.1.1.-]
SLC4A5 (57835): solute carrier family 4 member 5 [K13857]
RXRA (6256): retinoid X receptor alpha [K08524]
SCT (6343): secretin [K05263]
SCTR (6344): secretin receptor [K04588]
ABCG5 (64240): ATP binding cassette subfamily G member 5 [K05683]
ABCG8 (64241): ATP binding cassette subfamily G member 8 [K05684]
SLC2A1 (6513): solute carrier family 2 member 1 [K07299]
SLC4A2 (6522): solute carrier family 4 member 2 [K13855]
SLC5A1 (6523): solute carrier family 5 member 1 [K14158]
SLC9A1 (6548): solute carrier family 9 member A1 [K05742]
SLC9A3 (6550): solute carrier family 9 member A3 [K12040]
SLC10A1 (6554): solute carrier family 10 member 1 [K14341]
SLC10A2 (6555): solute carrier family 10 member 2 [K14342]
SLCO1A2 (6579): solute carrier organic anion transporter family member 1A2 [K03460]
SLC22A1 (6580): solute carrier family 22 member 1 [K08198]
SULT2A1 (6822): sulfotransferase family 2A member 1 [K11822; EC 2.8.2.14]
UGT2B4 (7363): UDP glucuronosyltransferase family 2 member B4 [K00699; EC 2.4.1.17]
UGT2B7 (7364): UDP glucuronosyltransferase family 2 member B7 [K00699; EC 2.4.1.17]
UGT2B10 (7365): UDP glucuronosyltransferase family 2 member B10 [K00699; EC 2.4.1.17]
UGT2B15 (7366): UDP glucuronosyltransferase family 2 member B15 [K00699; EC 2.4.1.17]
UGT2B17 (7367): UDP glucuronosyltransferase family 2 member B17 [K00699; EC 2.4.1.17]
CA2 (760): carbonic anhydrase 2 [K18245; EC 4.2.1.1]
UGT2A3 (79799): UDP glucuronosyltransferase family 2 member A3 [K00699; EC 2.4.1.17]
NR0B2 (8431): nuclear receptor subfamily 0 group B member 2 [K08563]
ABCB11 (8647): ATP binding cassette subfamily B member 11 [K05664]
SLC4A4 (8671): solute carrier family 4 member 4 [K13575]
ABCC3 (8714): ATP binding cassette subfamily C member 3 [K05667]
SLC22A8 (9376): solute carrier family 22 member 8 [K08205]
ABCG2 (9429): ATP binding cassette subfamily G member 2 (JR blood group) [K05681]
SCARB1 (949): scavenger receptor class B member 1 [K13885]
NR1H4 (9971): nuclear receptor subfamily 1 group H member 4 [K08537]

Compounds on the reference map, across all species
H2O; CO2; Acetyl-CoA; 2-Oxoglutarate; D-Glucose; Glutathione; H+; Choline; Cholesterol; Potassium cation; HCO3-; Spermidine; L-Carnitine; Urate; Bilirubin; Folate; 3',5'-Cyclic AMP; Prostaglandin E2; Prostaglandin F2alpha; Cholic acid; Cl-; Cortisol; Spermine; Serotonin; Salicylate; Phospholipid; 3',5'-Cyclic GMP; Sodium cation; Carbonic acid; Aspirin; Ouabain; Etoposide; Thyroxine; Pravastatin; Glycocholate; Methotrexate; Acetylcholine; Leukotriene B4; Leukotriene C4; 6-Mercaptopurine; Triiodothyronine; Chenodeoxycholate; Cholesterol ester; Estrone 3-sulfate; 1-Methylnicotinamide; beta-D-Glucuronoside; Taurolithocholate sulfate; Dopamine; Lithocholic acid; Deoxycholic acid; Dehydroepiandrosterone sulfate; Taurocholate; Microcystin LR; Taurochenodeoxycholate; Glycochenodeoxycholate; Estradiol-17beta 3-glucuronide; Penicillin G; Thromboxane B2; Quinine; Tetracycline; Rifampicin; Acetaminophen; Aciclovir; Cefazolin; Ceftizoxime; Digoxin; Fexofenadine; Fluvastatin; Indinavir; Lamivudine; Metformin; Valacyclovir; Valproic acid; Vinblastine; Zalcitabine; Zidovudine; Ritonavir; Paclitaxel; Tetraethylammonium; 5-FU; Levofloxacin; Cerivastatin; Estradiol-17beta 3-sulfate; Phalloidin; Ochratoxin A; Topotecan; Docetaxel anhydrous; Glucuronosyletoposide; Adefovir; 1-Methyl-4-phenylpyridinium; Sulfobromophthalein; BQ 123; Cephaloridine; Saquinavir mesylate; Cholecystokinin-8; Morphine-6-glucuronide; Morphine-3-glucuronide

This pathway is Bile secretion - Homo sapiens (human).
KEGG pathway hsa04976
Class: Organismal Systems > Digestive system

Bile is a vital secretion, essential for digestion and absorption of fats and fat-soluble vitamins in the small intestine. Moreover, bile is an important route of elimination for excess cholesterol and many waste product, bilirubin, drugs and toxic compounds. Bile secretion depends on the function of membrane transport systems in hepatocytes and cholangiocytes and on the structural and functional integrity of the biliary tree. The hepatocytes generate the so-called primary bile in their canaliculi. Cholangiocytes modify the canalicular bile by secretory and reabsorptive processes as bile passes through the bile ducts. The main solutes in bile are bile acids, which stimulate bile secretion osmotically, as well as facilitate the intestinal absorption of dietary lipids by their detergent properties. Bile acids are also important signalling molecules. Through the activation of nuclear receptors, they regulate their own synthesis and transport rates.

Drugs
Chenodiol (USAN); Ursodiol (USP); Pravastatin sodium (JP19/USP); Secretin (JAN/USAN/INN); Tariquidar (USAN/INN); Zosuquidar trihydrochloride (USAN); Obeticholic acid (JAN/USAN/INN); Ivacaftor (USAN/INN); Lumacaftor (USAN/INN); Sotagliflozin (USAN/INN); Lumacaftor and ivacaftor; Cholic acid (JAN/USAN); Elobixibat hydrate (JAN); Maralixibat (USAN); Maralixibat chloride (JAN/USAN/INN); Tezacaftor and ivacaftor; Linerixibat (JAN/USAN); Tropifexor (USAN); Elexacaftor, ivacaftor and tezacaftor; Odevixibat (USAN); Galicaftor (USAN/INN); Navocaftor (USAN/INN); Icenticaftor (USAN/INN); Vanzacaftor (USAN/INN); Vanzacaftor calcium (USAN); Vanzacaftor, tezacaftor and deutivacaftor; Odevixibat hydrate (JAN); Norucholic acid (INN)

Related pathways
Primary bile acid biosynthesis; Endocytosis; Tight junction; Fat digestion and absorption

References
Meier PJ and Stieger B. Bile salt transporters. Annu Rev Physiol 64:635-61 (2002) doi:10.1146/annurev.physiol.64.082201.100300
Kullak-Ublick GA et al. Hepatobiliary transport. J Hepatol 32:3-18 (2000) doi:10.1016/S0168-8278(00)80411-0
Kosters A and Karpen SJ. Bile acid transporters in health and disease. Xenobiotica 38:1043-71 (2008) doi:10.1080/00498250802040584
Anwer MS. Cellular regulation of hepatic bile acid transport in health and cholestasis. Hepatology 39:581-90 (2004) doi:10.1002/hep.20090
Alrefai WA and Gill RK. Bile acid transporters: structure, function, regulation and pathophysiological implications. Pharm Res 24:1803-23 (2007) doi:10.1007/s11095-007-9289-1
Trauner M and Boyer JL. Bile salt transporters: molecular characterization, function, and regulation. Physiol Rev 83:633-71 (2003) doi:10.1152/physrev.00027.2002
Klaassen CD and Aleksunes LM. Xenobiotic, bile acid, and cholesterol transporters: function and regulation. Pharmacol Rev 62:1-96 (2010) doi:10.1124/pr.109.002014
Trauner M et al. Molecular regulation of hepatobiliary transport systems: clinical implications for understanding and treating cholestasis. J Clin Gastroenterol 39:S111-24 (2005) doi:10.1097/01.mcg.0000155551.37266.26
Arrese M and Trauner M. Molecular aspects of bile formation and cholestasis. Trends Mol Med 9:558-64 (2003) doi:10.1016/j.molmed.2003.10.002
Esteller A. Physiology of bile secretion. World J Gastroenterol 14:5641-9 (2008) doi:10.3748/wjg.14.5641
Takikawa H. Hepatobiliary transport of bile acids and organic anions. J Hepatobiliary Pancreat Surg 9:443-7 (2002) doi:10.1007/s005340200055
St-Pierre MV et al. Transport of bile acids in hepatic and non-hepatic tissues. J Exp Biol 204:1673-86 (2001)
Thomas C et al. Targeting bile-acid signalling for metabolic diseases. Nat Rev Drug Discov 7:678-93 (2008) doi:10.1038/nrd2619
Pauli-Magnus C et al. Enterohepatic transport of bile salts and genetics of cholestasis. J Hepatol 43:342-57 (2005) doi:10.1016/j.jhep.2005.03.017
Pellicoro A and Faber KN. Review article: The function and regulation of proteins involved in bile salt biosynthesis and transport. Aliment Pharmacol Ther 26 Suppl 2:149-60 (2007) doi:10.1111/j.1365-2036.2007.03522.x
Jonker JW et al. Hepatobiliary ABC transporters: physiology, regulation and implications for disease. Front Biosci 14:4904-20 (2009) doi:10.2741/3576
Modica S et al. Master regulation of bile acid and xenobiotic metabolism via the FXR, PXR and CAR trio. Front Biosci 14:4719-45 (2009) doi:10.2741/3563
Cai SY and Boyer JL. FXR: a target for cholestatic syndromes? Expert Opin Ther Targets 10:409-21 (2006) doi:10.1517/14728222.10.3.409
Ballatori N et al. OST alpha-OST beta: a key membrane transporter of bile acids and conjugated steroids. Front Biosci 14:2829-44 (2009) doi:10.2741/3416
Roma MG et al. Hepatocellular transport in acquired cholestasis: new insights into functional, regulatory and therapeutic aspects. Clin Sci (Lond) 114:567-88 (2008) doi:10.1042/CS20070227
Arrese M et al. Molecular pathogenesis of intrahepatic cholestasis of pregnancy. Expert Rev Mol Med 10:e9 (2008) doi:10.1017/S1462399408000628
